TRNA modification in Klebsiella variicola (strain 342) (Klebsiella pneumoniae)

Class: tRNA modification

Member: tRNA-cytidine(32) 2-sulfurtransferase, gene ttcA (KPK_3031), UniProt B5XRN3, EC 2.8.1.-
  cytidine(32) in tRNA + S-sulfanyl-L-cysteinyl-[cysteine desulfurase] + AH2 + ATP => 2-thiocytidine(32) in tRNA + L-cysteinyl-[cysteine desulfurase] + A + AMP + diphosphate + H(+) [RHEA:57048]
  Cofactors: Mg(2+), [4Fe-4S] cluster
  Location: Cytoplasm
  Evidence for the pathway: by sequence model
Member: Sulfur carrier protein TusA, gene tusA (KPK_0277), UniProt B5XTL8
  Location: Cytoplasm
  Function: Sulfur carrier protein involved in sulfur trafficking in the cell. Part of a sulfur-relay system required for 2-thiolation during synthesis of 2-thiouridine of the modified wobble base 5-methylaminomethyl-2-thiouridine (mnm(5)s(2)U) in tRNA. Interacts with IscS and stimulates its cysteine desulfurase activity. Accepts an activated sulfur from IscS, which is then transferred to TusD, and thus determines the direction of sulfur flow from IscS to 2-thiouridine formation. Also appears to be involved in sulfur transfer for the biosynthesis of molybdopterin.
  Evidence for the pathway: by sequence model
